CXCL1: innate immunity interactions
Curated in InnateDB. Organism: Homo sapiens.

CXCL1 interacts with CXCR2 (physical association). experimental interaction detection, PMID 10216072; experimental interaction detection, PMID 8550564; biochemical, PMID 9195914; competition binding, kidney cell line, PMID 9126332; competition binding, T cell, T-lymphocyte cell line, PMID 12628493; competition binding, kidney cell line, PMID 12549928; competition binding, lymphocyte, chronic lymphocytic leukemia cell, PMID 7592830; competition binding, kidney cell line, PMID 8662882
CXCL1 interacts with Cxcr2 (physical association). competition binding, fibroblast, kidney, PMID 8662882
CXCL1 interacts with DARC (physical association). competition binding, lymphocyte, chronic lymphocytic leukemia cell, PMID 9195930; competition binding, lymphocyte, chronic lymphocytic leukemia cell, PMID 7592830; competition binding, lymphocyte, chronic myeloid leukemia cell, PMID 8132497; biochemical, PMID 7592830
CXCL1 interacts with Darc (physical association). competition binding, endothelial cell line, PMID 13679391
CXCL1 interacts with PARP1 (physical association). chromatin immunoprecipitation assays, melanoma cell line, PMID 16799643; unspecified method, PMID 11112786
CXCL1 interacts with PIGR (physical association). coimmunoprecipitation, bronchial epithelial cell, PMID 11509627
CXCL1 interacts with RELA (physical association). chromatin immunoprecipitation assays, melanoma cell line, PMID 16799643; chromatin immunoprecipitation assays, smooth muscle cell, lung, PMID 16617094
CXCL1 physically associates with CXCL1 (physical association). nuclear magnetic resonance, PMID 8397104
CXCL1 physically interacts with CXCR2 (physical interaction). competition binding, embryonic kidney cell line, PMID 8702798
Cleavage reaction involving MMP12 and CXCL1 (protein cleavage; MMP12 as enzyme, CXCL1 as enzyme target). protease assay, PMID 18660381